Organism: Escherichia coli O8 (strain IAI1)

Sub-pathway: malonyl-CoA from acetyl-CoA
Step 1 of 1: Acetyl-coenzyme A carboxylase carboxyl transferase subunit alpha, gene accA (ECIAI1_0185), UniProt B7M1Y8, EC 2.1.3.15
  N(6)-carboxybiotinyl-L-lysyl-[protein] + acetyl-CoA = N(6)-biotinyl-L-lysyl-[protein] + malonyl-CoA [RHEA:54728]
  Location: Cytoplasm
  Function: Component of the acetyl coenzyme A carboxylase (ACC) complex. First, biotin carboxylase catalyzes the carboxylation of biotin on its carrier protein (BCCP) and then the CO(2) group is transferred by the carboxyltransferase to acetyl-CoA to form malonyl-CoA.
  Evidence for the pathway: by sequence model

Pathway: malonyl-CoA biosynthesis (lipid metabolism) in Escherichia coli O8 (strain IAI1).
